Curated chemical-gene interactions, Comparative Toxicogenomics Database
Organism: Homo sapiens

The compound results in decreased activity of protein:
- CYP1A2, CYP2B6, CYP2C19, CYP2C9, CYP2D6, CYP3A4 (PMID 23850985)

The compound results in increased expression of mRNA:
- CYP2B6, CYP3A4 (PMID 23850985)

The compound results in increased activity of protein:
- NR1I2 (PMID 23850985)

Interactions in context:
- ABCB1 protein inhibits the reaction [the compound results in increased susceptibility to Doxorubicin] (PMID 29655913)
- the compound inhibits the reaction [Doxorubicin results in increased expression of ABCB1 mRNA] (PMID 29655913)
- the compound inhibits the reaction [Doxorubicin results in increased expression of ABCB1 protein] (PMID 29655913)
- [the compound results in increased susceptibility to Doxorubicin] which results in increased expression of BAX (PMID 29655913)
- [the compound results in increased susceptibility to Doxorubicin] which results in decreased expression of BCL2 (PMID 29655913)
- [the compound results in increased susceptibility to Doxorubicin] which results in increased activity of CASP3 protein (PMID 29655913)

Effects on cell and tissue processes:
- [the compound results in increased susceptibility to Doxorubicin] which results in decreased apoptotic process, in K562 Cells (PMID 29655913)
- [the compound results in increased susceptibility to Doxorubicin] which results in decreased cell growth, in K562 Cells (PMID 29655913)

Compound: germacrone (MeSH C048393)
